Caption: The FAO pathway. FAs are activated to fatty acyl-CoA by fatty acyl-CoA synthetase. On the outer mitochondrial membrane, fatty acyl-CoA is converted to fatty acylcarnitine by CPT1 and shuttled into the mitochondrial matrix. CPT2 on the matrix side of the inner membrane then reconverts acylcarnitine to acyl-CoA, which is cleaved into acetyl-CoA by a repeated four-step cycle catalyzed sequentially by the activity of acyl-CoA dehydrogenase, enoyl-CoA hydratase, 3-hydroxyacyl CoA dehydrogenase, and 3-ketoacyl-CoA thiolase, resulting in the shortening of FAs by two carbons in each cycle. The breakdown product acetyl-CoA enters the TCA cycle, and the produced NADH and FADH2 are coenzymes used in the electron transport chain to generate ATP. CACT, carnitine/acylcarnitine translocase; IMM, inner mitochondrial membrane; OMM, outer mitochondrial membrane.
Paper: Lipid metabolism and cancer. Xueli Bian, et al. J Exp Med. 2021 Jan 4;218(1):e20201606. PMC7754673, F4
Pathway figure: Lipid metabolism and cancer
